# Vedotin (USAN)
KEGG drug D09691
Also called: Monomethyl auristatin E; MMAE

Properties
* Formula: C39H67N5O7
* Exact mass: 717.5041
* Mol weight: 717.98

Efficacy
* Antineoplastic, Tubulin polymerization inhibitor

Classification
* Target-based classification of drugs > Not elsewhere classified > Cellular process > Cytoskeleton > TUBB

Cross-references
* CAS: 474645-27-7
* PubChem: 124490431
* PDB-CCD: 4Q5[PDBj]
* LigandBox: D09691
